Curated chemical-gene interactions, Comparative Toxicogenomics Database
Organism: Rattus

Interactions in context:
- [the compound binds to and results in decreased activity of AGT protein] inhibits the reaction [Streptozocin results in increased activity of NFKB1 protein] (PMID 19166939)

Compound: 7-Ala-angiotensin (1-7) (MeSH C092006)
